Drug: Timolol (USAN)
KEGG drug D00378
Also called: Timolol hemihydrate; Betimol (TN)

Properties
  Formula: (C13H24N4O3S)2. H2O
  Exact mass: 650.3244
  Mol weight: 650.86

Efficacy
  Antiglaucoma, beta-Adrenergic receptor antagonist

Diseases
  Open-angle glaucoma

Targets
  ADRB1
  ADRB2

Pathways of the targets
  Calcium signaling pathway (hsa04020)
  cGMP-PKG signaling pathway (hsa04022)
  cAMP signaling pathway (hsa04024)
  Neuroactive ligand-receptor interaction (hsa04080)
  Adrenergic signaling in cardiomyocytes (hsa04261)

Metabolism
  Enzyme: CYP2D6

Class
  Cardiovascular agent
  DG01466  Adrenergic receptor antagonist
  DG01464  beta-Adrenergic receptor antagonist (Beta blocker)
  Ophthalmic agent
  DG03201  Intraocular pressure lowering agent
  Metabolizing enzyme substrate
  DG01644  CYP2D6 substrate

Classification
  Anatomical Therapeutic Chemical (ATC) classification > C CARDIOVASCULAR SYSTEM > C07 BETA BLOCKING AGENTS > C07A BETA BLOCKING AGENTS > C07AA Beta blocking agents, non-selective > C07AA06 Timolol
  Anatomical Therapeutic Chemical (ATC) classification > S SENSORY ORGANS > S01 OPHTHALMOLOGICALS > S01E ANTIGLAUCOMA PREPARATIONS AND MIOTICS > S01ED Beta blocking agents > S01ED01 Timolol
  USP drug classification > Ophthalmic Agents > Intraocular Pressure Lowering Agents > Beta-adrenergic Blocking Agents, Ophthalmic > Timolol
  Drug groups > Cardiovascular agent > DG01466  Adrenergic receptor antagonist > DG01464  beta-Adrenergic receptor antagonist (Beta blocker) > DG00306  Timolol
  Drug groups > Ophthalmic agent > DG03201  Intraocular pressure lowering agent > DG00306  Timolol
  Drug groups > Metabolizing enzyme substrate > DG01644  CYP2D6 substrate > DG00306  Timolol
  Target-based classification of drugs > G Protein-coupled receptors > Rhodopsin family > Adrenaline > ADRB1
  Target-based classification of drugs > G Protein-coupled receptors > Rhodopsin family > Adrenaline > ADRB2
  Drug metabolizing enzymes and transporters [br08309.html] > Drug metabolizing enzymes

Comment
  Propranolol derivative
  ATC code: C07AA06 S01ED01
  Chemical structure group: DG00306
  Product (DG00306): D00378<US> D00603<JP/US>

Cross-references
  CAS: 91524-16-2
  PubChem: 7847444
  ChEBI: 60787
  LigandBox: D00378
  J-GLOBAL: J2.194.224C
